Caption: Regulation of hepatic glycogenolysis.Notes: Under fasting condition, hepatic glycogenolysis is enhanced via an increased concentration of glucagon and epinephrine. GP, phosphoglucomatase and G6Pase are critical in coordinating the fasting-mediated activation of glycogenolysis. The solid black line represents the pathway under fasting condition and the red dotted line the feeding condition. See the main text for more specific regulatory pathways.Abbreviations: G6Pase, glucose 6-phosphatase; GP, glycogen phosphorylase; PKA, protein kinase A.
Paper: Natural products, an important resource for discovery of multitarget drugs and functional food for regulation of hepatic glucose metabolism. Jian Li, et al. Drug Des Devel Ther. 2018;12:121-135. PMC5768189, F4
Pathway figure: Regulation of hepatic glycogenolysis.Notes: Under fasting condition, hepatic glycogenolysis is enhanced via an increased concentration of glucagon and epinephrine
